decarboxylase
KEGG ortholog K19108
Symbol: tabA
EC: 4.1.1.-

## Reactions catalysed
- C20913 <=> C20914 + CO2 (R10887)

## Pathways
- Monobactam biosynthesis (map00261)
- Biosynthesis of secondary metabolites (map01110)

## References
- Engst K and Shaw PD. Identification of a lysA-like gene required for tabtoxin biosynthesis and pathogenicity in Pseudomonas syringae pv. tabaci strain PTBR2.024. Mol Plant Microbe Interact 5:322-9 (1992) PMID:1515668
